Pathway figure: Pathogenesis of AMAN pathway (1) Campylobacter jejuni infection presents antigen at the gut epithelium expressing LOS mimicking neuronal gangliosides
Paper: Fusion of molecular mimicry, epigenetic predisposition, and new onset GBS: a narrative review of current understanding and future directions. Aiza Ahsan, et al. Ann Med Surg (Lond). 2026 Feb;88(2). PMC12889248, F2

Caption: Pathogenesis of AMAN pathway (1) Campylobacter jejuni infection presents antigen at the gut epithelium expressing LOS mimicking neuronal gangliosides. (2) LOS binds TLR4/NLR on APCs, inducing IL-1β, IL-6, and TNF-α release and activates innate immunity. (3) Molecular mimicry: Adaptive immunity produces IgG antibodies against gangliosides (GM1, GD1a, GT1a). (4) Anti-ganglioside autoantibodies disrupt and cross the blood–brain barrier. (5) Antibody-mediated activation of complement system and MAC complex. (6) MAC complexes target motor axolemma at nodes of Ranvier and motor end terminals. MAC and macrophages disrupt Na+ channel clusters, causing axonal degeneration. (7) Prolonged axonal damage leads to Wallerian degeneration distal to the axons, i.e., pure motor paralysis with preserved sensation due to selective motor axon damage
